5alpha-dihydrotestosterone 17-O-(beta-D-glucuronate)(in) + ATP + H2O = 5alpha-dihydrotestosterone 17-O-(beta-D-glucuronate)(out) + ADP + phosphate + H(+)
Rhea reaction RHEA:86927

Left side:
- 5alpha-dihydrotestosterone 17-O-(beta-D-glucuronate) [5α-dihydrotestosterone 17-O-(β-D-glucuronide)(1−)] (inside): CHEBI:136914; formula C25H37O8, charge -1; SMILES C[C@]12CCC(=O)C[C@@H]1CC[C@@H]1[C@@H]2CC[C@]2(C)[C@@H](O[C@@H]3O[C@H](C(=O)[O-])[C@@H](O)[C@H](O)[C@H]3O)CC[C@@H]12
- ATP [ATP(4−)]: CHEBI:30616; formula C10H12N5O13P3, charge -4; SMILES Nc1ncnc2c1ncn2[C@@H]1O[C@H](COP(=O)([O-])OP(=O)([O-])OP(=O)([O-])[O-])[C@@H](O)[C@H]1O
- H2O [water]: CHEBI:15377; formula H2O, charge 0; SMILES O
Right side:
- 5alpha-dihydrotestosterone 17-O-(beta-D-glucuronate) [5α-dihydrotestosterone 17-O-(β-D-glucuronide)(1−)] (outside): CHEBI:136914; formula C25H37O8, charge -1; SMILES C[C@]12CCC(=O)C[C@@H]1CC[C@@H]1[C@@H]2CC[C@]2(C)[C@@H](O[C@@H]3O[C@H](C(=O)[O-])[C@@H](O)[C@H](O)[C@H]3O)CC[C@@H]12
- ADP [ADP(3−)]: CHEBI:456216; formula C10H12N5O10P2, charge -3; SMILES Nc1ncnc2c1ncn2[C@@H]1O[C@H](COP(=O)([O-])OP(=O)([O-])[O-])[C@@H](O)[C@H]1O
- phosphate [hydrogenphosphate]: CHEBI:43474; formula HO4P, charge -2; SMILES O=P([O-])([O-])O
- H(+) [hydron]: CHEBI:15378; formula H, charge 1; SMILES [H+]
Reaction SMILES (left to right): [H][C@@]12CC[C@]3([H])[C@]([H])(CC[C@]4(C)[C@@H](O[C@@H]5O[C@H](C(=O)[O-])[C@@H](O)[C@H](O)[C@H]5O)CC[C@@]34[H])[C@@]1(C)CCC(=O)C2.NC1=NC=NC2=C1N=CN2[C@@H]1O[C@H](COP(=O)([O-])OP(=O)([O-])OP(=O)([O-])[O-])[C@@H](O)[C@H]1O.[H]O[H]>>[H][C@@]12CC[C@]3([H])[C@]([H])(CC[C@]4(C)[C@@H](O[C@@H]5O[C@H](C(=O)[O-])[C@@H](O)[C@H](O)[C@H]5O)CC[C@@]34[H])[C@@]1(C)CCC(=O)C2.NC1=NC=NC2=C1N=CN2[C@@H]1O[C@H](COP(=O)([O-])OP(=O)([O-])[O-])[C@@H](O)[C@H]1O.O=P([O-])([O-])O.[H+]
Status: approved, transport across a membrane, chemically balanced.
Specific form of: a beta-D-glucuronoside(in) + ATP + H2O = a beta-D-glucuronoside(out) + ADP + phosphate + H(+) (RHEA:86935)

Enzymes curated in Swiss-Prot (13 proteins, 7 organisms):
- Homo sapiens (Human): ABCC3, ATP-binding cassette sub-family C member 3 (O15438; physiological direction left-to-right; experimental; PMID:30959153); ABCC2, ATP-binding cassette sub-family C member 2 (Q92887; physiological direction left-to-right; experimental; PMID:30959153); ABCG2, Broad substrate specificity ATP-binding cassette transporter ABCG2 (Q9UNQ0; physiological direction left-to-right; experimental; PMID:30959153)
- Bos taurus (Bovine): ABCG2, Broad substrate specificity ATP-binding cassette transporter ABCG2 (Q4GZT4; physiological direction left-to-right; by similarity)
- Macaca mulatta (Rhesus macaque): ABCG2, Broad substrate specificity ATP-binding cassette transporter ABCG2 (Q5MB13; physiological direction left-to-right; by similarity)
- Mus musculus (Mouse): Abcc3, ATP-binding cassette sub-family C member 3 (B2RX12; physiological direction left-to-right; by similarity); Abcg2, Broad substrate specificity ATP-binding cassette transporter ABCG2 (Q7TMS5; physiological direction left-to-right; by similarity); Abcc2, ATP-binding cassette sub-family C member 2 (Q8VI47; physiological direction left-to-right; by similarity)
- Oryctolagus cuniculus (Rabbit): ABCC2, ATP-binding cassette sub-family C member 2 (Q28689; physiological direction left-to-right; by similarity)
- Rattus norvegicus (Rat): Abcc3, ATP-binding cassette sub-family C member 3 (O88563; physiological direction left-to-right; by similarity); Abcc2, ATP-binding cassette sub-family C member 2 (Q63120; physiological direction left-to-right; by similarity); Abcg2, Broad substrate specificity ATP-binding cassette transporter ABCG2 (Q80W57; physiological direction left-to-right; by similarity)
- Sus scrofa (Pig): ABCG2, Broad substrate specificity ATP-binding cassette transporter ABCG2 (Q8MIB3; physiological direction left-to-right; by similarity)

Literature: PMID:30959153
